Compound: 3,4-Dihydrospheroidene
KEGG compound C15895
Also called: Methoxyneurosporene

[Properties]
Formula: C41H62O
Exact mass: 570.4801
Mol weight: 570.93

[Reactions]
Chloroxanthin + S-Adenosyl-L-methionine <=> 3,4-Dihydrospheroidene + S-Adenosyl-L-homocysteine (R07533, EC 2.1.1.210)

[Pathways]
Carotenoid biosynthesis (map00906)
Metabolic pathways (map01100)
Biosynthesis of secondary metabolites (map01110)

[Classification]
Lipids > PR  Prenol lipids > PR01 Isoprenoids > PR0107 C40 isoprenoids (tetraterpenes)

[Cross-references]
PubChem: 47205215
LIPIDMAPS: LMPR01070149
KNApSAcK: C00000928
NIKKAJI: J812.272E
